Reaction catalysed:
- abieta-7,13-diene + reduced [NADPH--hemoprotein reductase] + O2 = abieta-7,13-dien-18-ol + oxidized [NADPH--hemoprotein reductase] + H2O + H(+)
Rhea reactions: abieta-7,13-diene + reduced [NADPH--hemoprotein reductase] + O2 = abieta-7,13-dien-18-ol + oxidized [NADPH--hemoprotein reductase] + H2O + H(+) (RHEA:26217)

This is EC 1.14.14.144, abieta-7,13-diene hydroxylase.
Other names: abietadiene hydroxylase
Class: Oxidoreductases (EC 1.-.-.-) > Acting on paired donors, with incorporation or reduction of molecular oxygen. The oxygen incorporated need not be derived from O2 (EC 1.14.-.-) > With reduced flavin or flavoprotein as one donor, and incorporation of one atom of oxygen (EC 1.14.14.-)
Comments:
- A cytochrome P450 (heme-thiolate) protein.
- This enzyme catalyzes a step in the pathway of abietic acid biosynthesis.
- The activity has been demonstrated in cell-free stem extracts of Abies grandis (grand fir) and Pinus contorta (lodgepole pine).
- Activity is induced by wounding of the plant tissue.
- Formerly EC 1.14.13.108.
